Organism: Homo sapiens
EC: 3.1.3.43
Location: Mitochondrion matrix
General function: Involved in catalytic activity
Specific function: Catalyzes the dephosphorylation and concomitant reactivation of the alpha subunit of the E1 component of the pyruvate dehydrogenase complex (By similarity).
Domains: PP2C (PF00481)

Reactions
[Pyruvate dehydrogenase (acetyl-transferring)] phosphate + Water = [pyruvate dehydrogenase (acetyl-transferring)] + Phosphate (experimental data)

Associated metabolites
FAD; Magnesium; Phosphate; Water

Gene Ontology
Biological process: pyruvate metabolic process; regulation of acetyl-CoA biosynthetic process from pyruvate; protein dephosphorylation
Cellular component: mitochondrial matrix
Component: protein complex; macromolecular complex; protein serine/threonine phosphatase complex
Function: catalytic activity; protein serine/threonine phosphatase activity; phosphoprotein phosphatase activity; phosphatase activity; phosphoric ester hydrolase activity; hydrolase activity, acting on ester bonds; hydrolase activity
Molecular function: [pyruvate dehydrogenase (lipoamide)] phosphatase activity; magnesium-dependent protein serine/threonine phosphatase activity; metal ion binding
Process: protein amino acid dephosphorylation; dephosphorylation; phosphate metabolic process; phosphorus metabolic process; cellular metabolic process; metabolic process

References
PMID 14702039, PMID 15489334, PMID 10718198

Protein: [Pyruvate dehydrogenase [acetyl-transferring]]-phosphatase 2, mitochondrial (gene PDP2, UniProt Q9P2J9, HMDBP08285, locus 16q22.1); also called PDP 2, PDPC 2, Pyruvate dehydrogenase phosphatase catalytic subunit 2